arecaidine esters
Mus musculus, Comparative Toxicogenomics Database, MeSH C015000

Arecaidine esters results in increased expression of mRNA:
- Gclc, Gclm, Nqo1 (PMID 22851183)

Interactions in context:
- NFE2L2 protein affects the susceptibility to arecaidine esters (PMID 22851183)
